GNPAT (Dihydroxyacetone phosphate acyltransferase, O15228), Homo sapiens

Lipid metabolism enzyme curated in SwissLipids (SLP:000000148). Curated reactions: 1.

1. hexadecanoyl-CoA + glycerone phosphate => 1-hexadecanoylglycerone 3-phosphate + CoA (RHEA:40716)